EC 2.4.1.334: 1,3-alpha-oligoglucan phosphorylase

Class: Transferases (EC 2.-.-.-) > Glycosyltransferases (EC 2.4.-.-) > Hexosyltransferases (EC 2.4.1.-)
Reaction catalysed:
- [(1->3)-alpha-D-glucosyl](n) + phosphate = [(1->3)-alpha-D-glucosyl](n-1) + beta-D-glucose 1-phosphate
Rhea reactions: [(1->3)-alpha-D-glucosyl](n) + phosphate = [(1->3)-alpha-D-glucosyl](n-1) + beta-D-glucose 1-phosphate (RHEA:12328)
Comments:
- The enzyme, isolated from the bacterium Clostridium phytofermentans, catalyzes a reversible reaction.
- Substrates for the phosphorolytic reaction are alpha-1,3-linked oligoglucans with a polymerisation degree of 3 or more.
- Nigerose (i.e. 3-O-alpha-D-glucopyranosyl-D-glucopyranose) is not phosphorylyzed but can serve as substrate in the reverse direction (cf. EC 2.4.1.279).
